L-arabinitol 2-dehydrogenase
Rhea reaction RHEA:21356

Enzyme classification: EC 1.1.1.13, L-arabinitol 2-dehydrogenase
Equation: L-arabinitol + NAD(+) = L-ribulose + NADH + H(+)
Left side:
- L-arabinitol: CHEBI:18403; formula C5H12O5, charge 0; SMILES OC[C@H](O)C(O)[C@@H](O)CO
- NAD(+) [NAD(1−)]: CHEBI:57540; formula C21H26N7O14P2, charge -1; SMILES NC(=O)c1ccc[n+]([C@@H]2O[C@H](COP(=O)([O-])OP(=O)([O-])OC[C@H]3O[C@@H](n4cnc5c(N)ncnc54)[C@H](O)[C@@H]3O)[C@@H](O)[C@H]2O)c1
Right side:
- L-ribulose: CHEBI:16880; formula C5H10O5, charge 0; SMILES O=C(CO)[C@@H](O)[C@@H](O)CO
- NADH [NADH(2−)]: CHEBI:57945; formula C21H27N7O14P2, charge -2; SMILES NC(=O)C1=CN([C@@H]2O[C@H](COP(=O)([O-])OP(=O)([O-])OC[C@H]3O[C@@H](n4cnc5c(N)ncnc54)[C@H](O)[C@@H]3O)[C@@H](O)[C@H]2O)C=CC1
- H(+) [hydron]: CHEBI:15378; formula H, charge 1; SMILES [H+]
Reaction SMILES (left to right): OC[C@H](O)C(O)[C@@H](O)CO.NC(=O)C1=CC=C[N+]([C@@H]2O[C@H](COP(=O)([O-])OP(=O)([O-])OC[C@H]3O[C@@H](N4C=NC5=C4N=CN=C5N)[C@H](O)[C@@H]3O)[C@@H](O)[C@H]2O)=C1>>O=C(CO)[C@@H](O)[C@@H](O)CO.NC(=O)C1=CN([C@@H]2O[C@H](COP(=O)([O-])OP(=O)([O-])OC[C@H]3O[C@@H](N4C=NC5=C4N=CN=C5N)[C@H](O)[C@@H]3O)[C@@H](O)[C@H]2O)C=CC1.[H+]
Status: approved, chemically balanced.
Gene Ontology function: GO:0047002 L-arabinitol 2-dehydrogenase activity
Cross-references: MetaCyc 1.1.1.13-RXN; KEGG R02441
Specific form of: a secondary alcohol + NAD(+) = a ketone + NADH + H(+) (RHEA:10740)

Literature: PMID:13692999
